Enzyme: SIK1
Organism: Homo sapiens
Modification: phosphorylation
Protein name: Serine/threonine-protein kinase SIK1

Substrates and sites (the sources may list a subunit or partner of the modifying enzyme):
1. CRTC1: Ser151 [dbPTM; PMID 16817901, 17525332, 18669648]; Ser167 [SIGNOR; PMID 16817901]
2. CRTC2: Ser70 [HPRD, KEA, PhosphoSite, SIGNOR; PMID 16306228, 18669648]; Ser171 [HPRD, KEA, PhosphoSite, REACH, SIGNOR, Sparser; PMID 15454081, 18669648, 16306228, 16817901, 24529027, 31233505, 32020874]; Ser348 [HPRD, KEA, PhosphoSite, SIGNOR; PMID 16306228]
3. CRTC3: Ser162 [SIGNOR; PMID 16817901]
4. HDAC4: Ser246 [KEA, dbPTM; PMID 10958686]; Ser467 [dbPTM; PMID 10958686]
5. IRS1: Ser794 [HPRD, KEA, PhosphoSite, phosphoELM; PMID 12006586, 12624099]
6. NCOR2: Thr1383 [PhosphoSite, Sparser; PMID 26778753]